HEXA deficiency
KEGG variant 3073v1, Homo sapiens
Type: 
Gene: HEXA  hexosaminidase subunit alpha

[Variations]
mutations; OmimVar: 606869

[Networks]
Sphingolipid degradation (nt06014)

[Diseases]
Tay-Sachs disease (H02016)

[References]
Myerowitz R. Tay-Sachs disease-causing mutations and neutral polymorphisms in the Hex A gene. PMID:9090523
